MNXR186574: reaction in the MetaNetX namespace

Reaction: ent-3beta-hydroxy-cassa-12,15-diene-11-one + 2 Flavin + 3 H2O = ent-cassa-12,15-dien-3beta-ol + 2 Reduced flavin + 2 O2
Not balanced or not checked.
Compounds:
- ent-3beta-hydroxy-cassa-12,15-diene-11-one (MNXM116119; metacycM:CPD-16675), C20H30O2, charge 0, SMILES C=CC1=CC(=O)[C@@H]2C(CC[C@@H]3C(C)(C)[C@H](O)CC[C@@]23C)[C@@H]1C
- Flavin (MNXM729101; seedM:cpd11630), C12H9N4O2*, charge 0, SMILES [*]N1C2=CC(C)=C(C)C=C2N=C2C(=O)NC(=O)N=C21
- H2O (WATER; mnx:WATER), H2O, charge 0, SMILES [H]O[H]
- ent-cassa-12,15-dien-3beta-ol (MNXM125262; metacycM:CPD-16689), C20H32O, charge 0, SMILES C=CC1=CC[C@@H]2[C@H](CCC3C(C)(C)[C@H](O)CC[C@]32C)[C@@H]1C
- Reduced flavin (MNXM728242; seedM:cpd21035), C12H11N4O2*, charge 0, SMILES [*]N1C2=CC(C)=C(C)C=C2NC2C(=O)NC(=O)N=C21
- O2 (MNXM735438; chebi:15379), O2, charge 0, SMILES O=O

The same reaction in each source database:
- ModelSEED rxn45910: 2 O2 + 2 Reduced flavin + 3alpha-hydroxy-ent-cassa-12,15-diene = 3 H2O + 2 H+ + 2 Flavin + (3alpha,14alpha)-3-hydroxy-14-methyl-13-vinylpodocarp-12-en-11-one
